deltaH (cpd27228) in ModelSEED biochemistry

Synonyms: heat

MetaCyc Heat

Formed in:
- deltaH [outside] <=> deltaH [inside] (rxn29781)
- H+ [outside] + deltaH [outside] <=> H+ [inside] + deltaH [inside] (rxn29850)
Consumed in:
- Previtamin D(3) + deltaH <=> Vitamin D3 (rxn25869)
- Picrocrocin + deltaH <=> D-Glucose + Safranal (rxn41639, EC 4.2.99.-)